Coenzyme A biosynthesis in Proteus mirabilis (strain HI4320)

Class: Cofactor biosynthesis

Sub-pathway: CoA from (R)-pantothenate
Step 4 of 5: Phosphopantetheine adenylyltransferase, gene coaD (PMI3165), UniProt B4F0X7, EC 2.7.7.3
  (R)-4'-phosphopantetheine + ATP + H(+) = 3'-dephospho-CoA + diphosphate [RHEA:19801]
  Cofactors: Mg(2+)
  Location: Cytoplasm
  Evidence for the pathway: by sequence model
